Curated chemical-gene interactions, Comparative Toxicogenomics Database
Organism: Anas platyrhynchos

Effects on cell and tissue processes:
- Bumetanide inhibits the reaction [the compound results in increased positive regulation of ion transmembrane transporter activity], in Erythrocytes (PMID 2147426)
- Bumetanide inhibits the reaction [[the compound results in increased positive regulation of ion transmembrane transporter activity] which results in increased uptake of Rubidium], in Erythrocytes (PMID 2147426)
- the compound results in increased positive regulation of ion transmembrane transporter activity, in Erythrocytes (PMID 2147426)
- [the compound results in increased positive regulation of ion transmembrane transporter activity] which results in increased uptake of Rubidium, in Erythrocytes (PMID 2147426)
- Okadaic Acid inhibits the reaction [Propranolol inhibits the reaction [the compound results in increased positive regulation of ion transmembrane transporter activity]], in Erythrocytes (PMID 2147426)
- Okadaic Acid inhibits the reaction [Propranolol inhibits the reaction [[the compound results in increased positive regulation of ion transmembrane transporter activity] which results in increased uptake of Rubidium]], in Erythrocytes (PMID 2147426)
- Okadaic Acid promotes the reaction [the compound results in increased positive regulation of ion transmembrane transporter activity], in Erythrocytes (PMID 2147426)
- Okadaic Acid promotes the reaction [[the compound results in increased positive regulation of ion transmembrane transporter activity] which results in increased uptake of Rubidium], in Erythrocytes (PMID 2147426)
- Propranolol inhibits the reaction [the compound results in increased positive regulation of ion transmembrane transporter activity], in Erythrocytes (PMID 2147426)
- Propranolol inhibits the reaction [[the compound results in increased positive regulation of ion transmembrane transporter activity] which results in increased uptake of Rubidium], in Erythrocytes (PMID 2147426)

Compound: Norepinephrine (MeSH D009638)
